A lipid-related gene of Saccharomyces cerevisiae S288c (LIPID MAPS Proteome Database).

EC Number: 2.3.1.86
Catalytic Activity: (3R)-3-hydroxyacyl-[acyl-carrier-protein] + NADP(+) = 3-oxoacyl-[acyl-carrier-protein] + NADPH.
Catalytic Activity: Acetyl-CoA + n malonyl-CoA + 2n NADPH = long- chain-acyl-CoA + n CoA + n CO(2) + 2n NADP(+).
Catalytic Activity: Acyl-[acyl-carrier-protein] + malonyl-[acyl- carrier-protein] = 3-oxoacyl-[acyl-carrier-protein] + CO(2) + [acyl-carrier-protein].
Enzyme Regulation: Inhibited by cerulenin by covalent binding to active site of the ketoacyl synthase (KS) region
Enzyme Regulation: Inhibited by cerulenin by covalent binding to active site of the ketoacyl synthase (KS) region. {ECO:0000269 PubMed:18725634}.
Function: Fatty acid synthetase catalyzes the formation of long- chain fatty acids from acetyl-CoA, malonyl-CoA and NADPH. The alpha subunit contains domains for: acyl carrier protein, 3- oxoacyl-[acyl-carrier-protein] reductase, and 3-oxoacyl-[acyl- carrier-protein] synthase. This subunit coordinates the binding of the six beta subunits to the enzyme complex.
Ptm: 4'-phosphopantetheine is transferred from CoA to a specific serine of the Acyl carrier domain by the C-terminal PPT domain. This modification is essential for activity because fatty acids are bound in thioester linkage to the sulfhydryl of the prosthetic group.
Similarity: Belongs to the fungal fatty acid synthetase subunit alpha family
Similarity: Belongs to the fungal fatty acid synthetase subunit alpha family. {ECO:0000305}.
Similarity: Contains 1 acyl carrier domain
Similarity: Contains 1 acyl carrier domain. {ECO:0000305}.
Subunit: [Alpha(6)beta(6)] hexamers of two multifunctional subunits (alpha and beta). {ECO:0000269 PubMed:17431182, ECO:0000269 PubMed:17448991, ECO:0000269 PubMed:18725634, ECO:0000269 PubMed:19679086}.
KEGG pathways: Fatty acid biosynthesis; Fatty acid biosynthesis, elongation; Fatty acid biosynthesis, initiation; Fatty acid metabolism; Metabolic pathways
BioCyc pathways: fatty acid biosynthesis initiation; fatty acid biosynthesis initiation II; fatty acid elongation; Y-1fatty acid elongation -- saturated; palmitate biosynthesis; palmitate biosynthesis I (animals and fungi)
GO function: 3-oxoacyl-[acyl-carrier-protein] reductase (NADPH) activity (IDA); 3-oxoacyl-[acyl-carrier-protein] synthase activity (IMP); fatty-acyl-CoA synthase activity (IEA); holo-[acyl-carrier-protein] synthase activity (IMP); magnesium ion binding (IEA)
GO process: long-chain fatty acid biosynthetic process (IMP); macromolecule biosynthetic process (IEA)
GO component: cytosol (IDA); fatty acid synthase complex (IDA)
Domains: 4'-phosphopantetheinyl transferase superfamily; ACPS; Acyl transferase domain; Acyl transferase/acyl hydrolase/lysophospholipase; Beta-ketoacyl synthase, C-terminal; Beta-ketoacyl synthase, N-terminal; Beta-ketoacyl synthase, active site; FAS_alpha_yeast; NAD(P)-binding domain; PPantethiene-prot_Trfase_dom; Thiolase-like; Thiolase-like, subgroup

This is FAS2, trifunctional fatty acid synthase subunit FAS2 (Saccharomyces cerevisiae S288c).